Selective Serotonin Reuptake Inhibitors
Homo sapiens, Comparative Toxicogenomics Database, MeSH D017367

Interactions in context:
- HTR1A gene polymorphism affects the susceptibility to Selective Serotonin Reuptake Inhibitors (PMID 19800133)
- SLC6A4 intron polymorphism affects the susceptibility to Selective Serotonin Reuptake Inhibitors (PMID 17018806)
- SLC6A4 promoter affects the susceptibility to Selective Serotonin Reuptake Inhibitors (PMID 21843009)
- SLC6A4 promoter polymorphism affects the susceptibility to Selective Serotonin Reuptake Inhibitors (PMID 17018806)
- SLC6A4 promoter polymorphism results in decreased susceptibility to Selective Serotonin Reuptake Inhibitors (PMID 21843009)
- SLC6A4 protein results in increased susceptibility to Selective Serotonin Reuptake Inhibitors (PMID 21843009)
